Ortholog: solute carrier family 19 (thiamine transporter), member 2/3
KEGG ortholog K14610
Symbol: SLC19A2_3, THTR

[Pathways]
* Vitamin digestion and absorption (map04977)

[Diseases]
* Thiamine-responsive megaloblastic anemia (H01183)
* Biotin-thiamine-responsive basal ganglia disease (H01231)
* Wernicke encephalopathy (H01565)
* Thiamine metabolism dysfunction syndrome (H02832)

[Functional classification]
* KEGG Orthology (KO) > Brite Hierarchies > Protein families: signaling and cellular processes > Transporters
* Transporters > Solute carrier family (SLC) > SLC19: Folate/thiamine transporter

[Genes in model organisms]
* Homo sapiens (human): SLC19A2, SLC19A3
* Mus musculus (house mouse): Slc19a2, Slc19a3
* Drosophila melanogaster (fruit fly): CG14694, CG17036, CG6574
* Caenorhabditis elegans (nematode): folt-1, folt-3, folt-2
* Rattus norvegicus (rat): Slc19a2, Slc19a3
* Danio rerio (zebrafish): slc19a3b, slc19a3a, slc19a2

[Cross-references]
* GO: 0015234
* TC: 2.A.48.2

[References]
* Ganapathy V et al. SLC19: the folate/thiamine transporter family. Pflugers Arch 447:641-6 (2004) doi:10.1007/s00424-003-1068-1
